Operon: srkA-dsbA
Species: Escherichia coli K-12 MG1655
Database: RegulonDB 14.5
Location: 4042415-4044044, forward strand
Promoter sequences: the transcription start is the capital letter

Genes in order:
1. srkA (b3859): stress response kinase A
2. dsbA (b3860): thiol:disulfide oxidoreductase DsbA

Transcription units:
- srkA, dsbA, from promoter srkAp (sigma70), start -24 from srkA, sequence aagagtaaaagcttgtaagcggcgccaccaaaatcatcgtgaaatgatatccttcgtcatTcgtaatgttttccggatgat; activated by CpxR-phosphorylated. Strong evidence, PMID 7881552.
- dsbA, from promoter dsbAp (sigma70), start -41 from dsbA, sequence ttactggctgcgacagacggcgacttttatagaacaggcaaaagttctacaagaacccccTttgcaattaacacctatgta. Weak evidence, PMID 7881552.
